1-Keto-D-chiro-inositol (cpd21484) in ModelSEED biochemistry

formula C6H10O6, charge 0, mass 178.0; SMILES O=C1[C@H](O)[C@H](O)[C@@H](O)[C@H](O)[C@H]1O; InChIKey VYEGBDHSGHXOGT-QFYCRYKCSA-N

Synonyms: (2R,3R,4S,5S,6R)-2,3,4,5,6-pentahydroxycyclohexanone; 2,4,6/3,5-pentahydroxycyclohexanone; 2-keto-myo-inositol; 2D-2,3,5/4,6-Pentahydroxycyclohexanone; 2D-2,3,5/4,6-pentahydroxycyclohexanone; scyllo-inosine; scyllo-inosose

KEGG C20251; MetaCyc CPD-365; ChEBI 50920

Formed in:
- NAD + D-chiro-Inositol <=> NADH + H+ + 1-Keto-D-chiro-inositol (rxn16798, EC 1.1.1.18, 1.1.1.369)
- NAD + L-Inositol <=> NADH + H+ + 1-Keto-D-chiro-inositol (rxn20220, EC 1.1.1.18)
- Pyrroloquinoline-quinone + L-Inositol => PQQH2 + 1-Keto-D-chiro-inositol (rxn46573)
- L-Inositol + Acceptor <=> 1-Keto-D-chiro-inositol + Donor-H2 (rxn58998)
Consumed in:
- 1-Keto-D-chiro-inositol <=> 2-Inosose (rxn16799, EC 5.3.99.-, 5.3.99.11)
- L-Glutamine + 1-Keto-D-chiro-inositol <=> 2-Oxoglutaramate + scyllo-Inosamine (rxn17653, EC 2.6.1.50)
- 1-Keto-D-chiro-inositol => H2O + DKDI (rxn20222, EC 4.2.1.44)